SFRP1 (Homo sapiens): relations recorded in Comparative Toxicogenomics Database
Pathway Commons computed the links between genes from records about chemicals. Many just mean that two genes share a chemical or a treatment in the cited papers.

SFRP1 has its expression controlled by FGF2 [PMID 37664457]; MIR31 [PMID 28193462]; NOG [PMID 27188386].
SFRP1 is affected by 3-Nitrobenzanthrone [PMID 34036453]; 5-aza-2'-deoxycytidine [PMID 17882284, 17923031, 18283316, 18538736, 19234609, 19387464]; 8-Br-cAMP [PMID 20147733, 22079614]; Aflatoxin B2 alpha [PMID 30157460]; Arsenic [PMID 32525701]; Arsenic Trioxide [PMID 26966376, 28565807]; CGP 52608 [PMID 28238834]; Lactic Acid [PMID 30851411]; Mercury [PMID 19937285]; N(alpha)-methyl-L-tryptophan [PMID 31054353]; Polyamines analog [PMID 17463086, 19934284]; Resveratrol [PMID 12569576]; all-trans-retinoic acid [PMID 21934132, 23724009]; atrazine [PMID 22378314]; benzo[a]pyrene [PMID 27901495]; beta-naphthoflavone [PMID 32858204]; biguanides [PMID 17463086]; bisphenol A [PMID 22576693, 25181051, 36232920]; boron nitride [PMID 30644070]; cadmium dichloride [PMID 21457566]; carbamazepine [PMID 25979313]; chloropicrin [PMID 26352163]; choline [PMID 17616785]; cisplatin [PMID 27392435]; cobalt dichloride [PMID 19320972].
SFRP1 is affected by copper(II) oxide [PMID 22077320]; cytarabine [PMID 21198554]; dexamethasone [PMID 16144937]; dorsomorphin [PMID 27188386]; doxorubicin [PMID 29803840]; ethanol [PMID 23378141, 30319688]; folic acid [PMID 23378141, 28752528]; glycidyl methacrylate [PMID 36641056]; hydroquinone [PMID 31256213]; mercury dibromide [PMID 26272509, 27188386]; methylmercury chloride [PMID 28001369]; mifepristone [PMID 17584828]; nickel atom [PMID 25583101]; ozone [PMID 23033980]; p-chloromercuribenzoic acid [PMID 26272509, 27188386]; panobinostat [PMID 26272509, 27188386]; phenylmercury acetate [PMID 26272509, 27188386]; poly(ethylene glycol) [PMID 24888373]; quercetin [PMID 15309432]; silicon dioxide [PMID 25351596, 25895662, 27095093]; silver molecular entity [PMID 29703973]; sporidesmin A [PMID 28193462]; sunitinib [PMID 31533062]; temozolomide [PMID 31758290]; thimerosal [PMID 27188386].
SFRP1 is affected by trichostatin A [PMID 17923031, 24935251, 26272509, 27188386]; valproic acid [PMID 23179753, 24383497, 24935251, 25979313, 26272509, 27188386 and 1 more]; vorinostat [PMID 26272509, 27188386].
SFRP1 is in a complex with RORA.